MS4A4A (Homo sapiens): relations recorded in Comparative Toxicogenomics Database

MS4A4A is affected by (+)-catechin [PMID 24763279]; 3,3',4,4',5-pentachlorobiphenyl [PMID 23146750]; aflatoxin B1 [PMID 30157460]; benzo[a]pyrene [PMID 20064835, 27901495]; calcitriol [PMID 26485663]; copper(II) sulfate [PMID 19549813]; fulvestrant [PMID 31601247]; mesotrione [PMID 34516295]; nickel atom [PMID 24768652, 25583101]; paracetamol [PMID 21420995]; sodium arsenite [PMID 28589171].